# 5-(Heptadec-12-enyl)resorcinol
KEGG compound C10802

Properties
  Formula: C23H38O2
  Exact mass: 346.2872
  Mol weight: 346.55

Classification
  Lipids > PK  Polyketides > PK15 Phenolic lipids > PK1503 Alkyl resorcinols and derivatives

Cross-references
  CAS: 103462-06-2
  PubChem: 12985
  LIPIDMAPS: LMPK15030026
  KNApSAcK: C00002655
  NIKKAJI: J2.037.795J
